MNXR118980: aclacinomycin methylesterase

Reaction: aclacinomycin A + H2O = 15-demethoxy-aclacinomycin A + methanol
Mass and charge balanced.
Compounds:
- aclacinomycin A (MNXM10562; chebi:77980), C42H53NO15, charge 0, SMILES CC[C@@]1(O)C[C@H](O[C@H]2C[C@H]([NH+](C)C)[C@H](O[C@H]3C[C@H](O)[C@H](O[C@H]4CCC(=O)[C@H](C)O4)[C@H](C)O3)[C@H](C)O2)C2=C(C=C3C(=O)C4=C(C(=O)C3=C2[O-])C(O)=CC=C4)[C@H]1C(=O)OC
- H2O (WATER; mnx:WATER), H2O, charge 0, SMILES [H]O[H]
- 15-demethoxy-aclacinomycin A (MNXM147691; metacycM:CPD-15785), C41H51NO15, charge 0, SMILES CC[C@@]1(O)C[C@H](O[C@H]2C[C@H]([NH+](C)C)[C@H](O[C@H]3C[C@H](O)[C@H](O[C@H]4CCC(=O)[C@H](C)O4)[C@H](C)O3)[C@H](C)O2)C2=C(C=C3C(=O)C4=C(C(=O)C3=C2O)C(O)=CC=C4)[C@H]1C(=O)[O-]
- methanol (MNXM729799; chebi:17790), CH4O, charge 0, SMILES [H]OC([H])([H])[H]
EC numbers: 3.1.1.95 (aclacinomycin methylesterase)

The same reaction in each source database:
- MetaCyc RXN-14863: aclacinomycin A + H2O => 15-demethoxy-aclacinomycin A + methanol + H+
- ModelSEED rxn47767: H2O + Aclacinomycin A = H+ + Methanol + 15-demethoxy-aclacinomycin A
